ModelSEED biochemistry: EC 2.1.1 (part 7 of 8)

920 reactions.

S-adenosyl-L-methionine:23S rRNA (guanine2445-N2)-methyltransferase (rxn21964): S-Adenosyl-L-methionine + 23S-rRNA-guanine-2445 <=> S-Adenosyl-homocysteine + H+ + 23S-RRNA-N2-METHYLGUANINE2445. EC 2.1.1.173; MetaCyc RXN-11574; also called 23S rRNA (guanine2445-N2)-methyltransferase; rlmL (gene name); ycbY (gene name)
ygjO (gene name) (rxn22008): S-Adenosyl-L-methionine + 23S-rRNA-guanine-1835 <=> S-Adenosyl-homocysteine + H+ + 23S-rRNA-N2-methylguanine1835. EC 2.1.1.174; MetaCyc RXN-11635; also called 23S rRNA (guanine1835-N2)-methyltransferase; S-adenosyl-L-methionine:23S rRNA (guanine1835-N2)-methyltransferase; ribosomal RNA large subunit methyltransferase G; rlmG (gene name)
S-adenosyl-L-methionine:tricetin 3',5'-O-dimethyltransferase (rxn16453): 2 S-Adenosyl-L-methionine + Tricetin <=> 2 S-Adenosyl-homocysteine + 2 H+ + Tricin. EC 2.1.1.175; KEGG R09611; MetaCyc RXN-13196; Rhea 32347, 32348, 32349, 32350; also called tricin synthase
16S rRNA (cytosine967-C5)-methyltransferase (rxn21973): S-Adenosyl-L-methionine + 16S-rRNA-cytosine967 <=> S-Adenosyl-homocysteine + H+ + 16S-rRNA-5-O-methylcytosine967. EC 2.1.1.176; MetaCyc RXN-11591; also called 16S rRNA m5C967 methyltransferase; S-adenosyl-L-methionine:16S rRNA (cytosine967-C5)-methyltransferase; fmu (gene name); rsmB (gene name)
m3psi methyltransferase (rxn21974): S-Adenosyl-L-methionine + 23S-rRNA-pseudouridine1915 <=> S-Adenosyl-homocysteine + H+ + 23S-rRNA-N3-methylpseudouridine1915. EC 2.1.1.177; MetaCyc RXN-11592; also called 23S rRNA (pseudouridine1915-N3)-methyltransferase; RlmH; S-adenosyl-L-methionine:23S rRNA (pseudouridine1915-N3)-methyltransferase; YbeA
RNA m5C methyltransferase YebU (rxn21975): S-Adenosyl-L-methionine + 16S-rRNA-cytosine1407 <=> S-Adenosyl-homocysteine + H+ + 16S-rRNA-5-O-methylcytosine1407. EC 2.1.1.178; MetaCyc RXN-11593; also called 16S rRNA (cytosine1407-C5)-methyltransferase; RsmF; S-adenosyl-L-methionine:16S rRNA (cytosine1407-C5)-methyltransferase; YebU
sisomicin-gentamicin methyltransferase (rxn21976): S-Adenosyl-L-methionine + 16S-rRNA-guanine-1405 <=> S-Adenosyl-homocysteine + 16S-rRNA-7-methylguanine1405. EC 2.1.1.179; MetaCyc RXN-11594; also called 16S rRNA (guanine1405-N7)-methyltransferase; ArmA; GrmA; RmtB
16S rRNA:m1A1408 methyltransferase (rxn21977): S-Adenosyl-L-methionine + 16S-rRNA-adenine1408 <=> S-Adenosyl-homocysteine + 16S-rRNA-N1-methyladenine1408. EC 2.1.1.180; MetaCyc RXN-11595; also called 16S rRNA (adenine1408-N1)-methyltransferase; 16S rRNA m1A1408 methyltransferase; KamB; NpmA
S-adenosyl-L-methionine:rRNA (adenine-N6-)-methyltransferase (rxn07212): S-Adenosyl-L-methionine + rRNA <=> S-Adenosyl-homocysteine + rRNA containing N6-methyladenine. EC 2.1.1.181; KEGG R07232; not balanced as written (MI:C:5/H:2/N:5/O:3/P:1/R:-1|CI:-3)
rlmF (gene name) (rxn21978): S-Adenosyl-L-methionine + 23S-rRNA-adenine-1618 <=> S-Adenosyl-homocysteine + H+ + 23S-rRNA-N6-methyladenine1618. EC 2.1.1.181; MetaCyc RXN-11596; also called 23S rRNA (adenine1618-N6)-methyltransferase; S-adenosyl-L-methionine:23S rRNA (adenine1618-N6)-methyltransferase; YbiN protein; m6A1618 methyltransferase
ksgA methyltransferase (rxn22006): 4 S-Adenosyl-L-methionine + 16S-rRNA-adenine1518-adenine1519 <=> 4 S-Adenosyl-homocysteine + 4 H+ + 16S-rRNA-N6-dimethyladenine1518-1519. EC 2.1.1.182; MetaCyc RXN-11633; also called 16S rRNA (adenine1518-N6/adenine1519-N6)-dimethyltransferase; KsgA; S-adenosyl-L-methionine:16S rRNA (adenine1518-N6/adenine1519-N6)-dimethyltransferase; S-adenosylmethionine-6-N',N'-adenosyl (rRNA) dimethyltransferase
Dim1p (rxn22007): 4 S-Adenosyl-L-methionine + 18S-rRNA-adenine1779-adenine1780 <=> 4 S-Adenosyl-homocysteine + 4 H+ + 18S-rRNA-N6-dimethyladenine1779-1780. EC 2.1.1.183; MetaCyc RXN-11634; also called 18S rRNA (adenine1779-N6/adenine1780-N6)-dimethyltransferase; 18S rRNA dimethylase Dim1p; KIDIM1; S-adenosyl-L-methionine:18S rRNA (adenine1779-N6/adenine1780-N6)-dimethyltransferase
ermC methylase (rxn21979): 2 S-Adenosyl-L-methionine + 23S-rRNA-adenine-2085 <=> 2 S-Adenosyl-homocysteine + 2 H+ + 23S-rRNA-N6-dimethyladenine2085. EC 2.1.1.184; MetaCyc RXN-11597; also called 23S rRNA (adenine2085-N6)-dimethyltransferase; ErmC'; ErmC' methyltransferase; S-adenosyl-L-methionine:23S rRNA (adenine2085-N6)-dimethyltransferase
23S rRNA (guanosine2251-2'-O)-methyltransferase (rxn21971): S-Adenosyl-L-methionine + 23S-rRNA-guanine-2551 <=> S-Adenosyl-homocysteine + H+ + 23S-rRNA-2-O-methylguanosine2251. EC 2.1.1.185; MetaCyc RXN-11588; also called S-adenosyl-L-methionine:23S rRNA (guanosine2251-2'-O-)-methyltransferase; rlmB (gene name); yifH (gene name)
RlmM (rxn21972): S-Adenosyl-L-methionine + 23S-rRNA-cytidine-2498 <=> S-Adenosyl-homocysteine + H+ + 23S-rRNA-2-O-methylcytidine2498. EC 2.1.1.186; MetaCyc RXN-11589; also called 23S rRNA (cytidine2498-2'-O)-methyltransferase; S-adenosyl-L-methionine:23S rRNA (cytidine2498-2'-O-)-methyltransferase; YgdE; rRNA large subunit methyltransferase M
S-adenosyl-L-methionine:rRNA (guanine-N1-)-methyltransferase (rxn07213): S-Adenosyl-L-methionine + rRNA <=> S-Adenosyl-homocysteine + rRNA containing N1-methylguanine. EC 2.1.1.187, 2.1.1.188, 2.1.1.51; KEGG R07233; not balanced as written (MI:C:5/H:2/N:5/O:4/P:1/R:-1|CI:-3)
23S rRNA (guanine745-N1)-methyltransferase (rxn21963): S-Adenosyl-L-methionine + 23S-rRNA-guanine-745 <=> S-Adenosyl-homocysteine + H+ + 23S-rRNA-N1-methylguanine745. EC 2.1.1.187; MetaCyc RXN-11573; also called 23S rRNA m1G745 methyltransferase; 23S rRNA:m1G745 methyltransferase; RlmAI methyltransferase; Rlma(I)
Rlma(II) (rxn21981): S-Adenosyl-L-methionine + 23S-rRNA-guanine-748 <=> S-Adenosyl-homocysteine + H+ + 23S-rRNA-N1-methylguanine748. EC 2.1.1.188; MetaCyc RXN-11599; also called 23S rRNA (guanine748-N1)-methyltransferase; 23S rRNA m1G748 methyltransferase; Rlma II; Rlma2
23S rRNA (uracil747-C5)-methyltransferase (rxn21982): S-Adenosyl-L-methionine + 23S-rRNA-uracil-747 <=> S-Adenosyl-homocysteine + H+ + 23S-rRNA-5-methyluracil747. EC 2.1.1.189; MetaCyc RXN-11600; also called RNA uridine methyltransferase B; RumB; S-adenosyl-L-methionine:23S rRNA (uracil747-C5)-methyltransferase; YbjF
RNA uridine methyltransferase A (rxn21983): S-Adenosyl-L-methionine + 23S-rRNA-uracil-1939 <=> S-Adenosyl-homocysteine + H+ + 23S-rRNA-5-methyluracil1939. EC 2.1.1.190; MetaCyc RXN-11601; also called 23S rRNA (uracil1939-C5)-methyltransferase; RumA; S-adenosyl-L-methionine:23S rRNA (uracil1939-C5)-methyltransferase; YgcA
RlmI (rxn21984): S-Adenosyl-L-methionine + 23S-rRNA-cytosine-1962 <=> S-Adenosyl-homocysteine + H+ + 23S-rRNA-5-methylcytosine1962. EC 2.1.1.191; MetaCyc RXN-11602; also called 23S rRNA (cytosine1962-C5)-methyltransferase; S-adenosyl-L-methionine:23S rRNA (cytosine1962-C5)-methyltransferase; YccW; rRNA large subunit methyltransferase I
S-adenosyl-L-methionine:23S rRNA (adenine2503-C2)-methyltransferase (rxn21969): 2 S-Adenosyl-L-methionine + 23S-rRNA-adenine-2503 <=> S-Adenosyl-homocysteine + L-Methionine + 5'-Deoxyadenosine + 23S-rRNA-2-methyladenine2503. EC 2.1.1.192; MetaCyc RXN-11586; also called 23S rRNA (adenine2503-C2)-methyltransferase; Cfr; RlmN; YfgB; not balanced as written (CI:-2)
unnamed reaction (rxn46764): 2 S-Adenosyl-L-methionine + 23S-rRNA-adenine-2503 + 2 Reduced-2Fe-2S-Ferredoxins <=> S-Adenosyl-homocysteine + L-Methionine + 5'-Deoxyadenosine + 23S-rRNA-2-methyladenine2503 + 2 Oxidized-2Fe-2S-Ferredoxins. EC 2.1.1.192; MetaCyc RXN-11586
16S rRNA (uracil1498-N3)-methyltransferase (rxn21980): S-Adenosyl-L-methionine + 16S-rRNA-uracil1498 <=> S-Adenosyl-homocysteine + H+ + 16S-rRNA-N3-methyluracil1498. EC 2.1.1.193, 2.1.1.312, 2.1.1.313; MetaCyc RXN-11598, RXN-15845, RXN-15846; also called DUF558 protein; RsmE; S-adenosyl-L-methionine:16S rRNA (uracil1498-N3)-methyltransferase; YggJ
S-adenosyl-L-methionine:cobalt-precorrin-5B (C1)-methyltransferase (rxn07587): S-Adenosyl-L-methionine + Cobalt-precorrin 5B <=> S-Adenosyl-homocysteine + 2 H+ + Cobalt-precorrin 6. EC 2.1.1.195; KEGG R07773; MetaCyc RXN-8764; BiGG COPRECT; also called CbiD (gene name); cobalt-precorrin-5B (C1)-methyltransferase; cobalt-precorrin-6A synthase
S-adenosyl-L-methionine:precorrin-7 C15-methyltransferase (C-12-decarboxylating) (rxn07589): S-Adenosyl-L-methionine + Cobalt-precorrin 7 => CO2 + S-Adenosyl-homocysteine + Cobalt-precorrin 8. EC 2.1.1.196; KEGG R07775; BiGG COPREC7MT; also called cobalt-precorrin-6Y C(15)-methyltransferase [decarboxylating]; not balanced as written (MI:C:1/O:2)
CbiT (rxn25131): S-Adenosyl-L-methionine + Cobalt-precorrin 7 => CO2 + S-Adenosyl-homocysteine + H+ + cobalt-precorrin-8x. EC 2.1.1.196; MetaCyc RXN-8767; also called S-adenosyl-L-methionine:precorrin-7C15-methyltransferase (C-12-decarboxylating); cobalt-precorrin-7 (C15)-methyltransferase [decarboxylating]; not balanced as written (MI:C:1/O:2)
S-adenosyl-L-methionine:cobalt-precorrin-6B C15-methyltransferase (C12-decarboxylating) (rxn39859): S-Adenosyl-L-methionine + Cobalt-precorrin 6B <=> CO2 + S-Adenosyl-homocysteine + H+ + Cobalt-precorrin 7. EC 2.1.1.196; KEGG R07774; MetaCyc RXN-8766
S-adenosyl-L-methionine:malonyl-CoA O-methyltransferase (rxn16385): S-Adenosyl-L-methionine + Malonyl-CoA <=> S-Adenosyl-homocysteine + Malonyl-CoA methyl ester. EC 2.1.1.197; KEGG R09543; MetaCyc RXN-11475; also called BioC; malonyl-CoA O-methyltransferase
unnamed reaction (rxn41452): S-Adenosyl-L-methionine + Malonyl-acyl-carrierprotein- <=> S-Adenosyl-homocysteine + Malonyl-acp-methyl-ester. EC 2.1.1.197; MetaCyc RXN-11475; not balanced as written (MI:C:3/H:3/N:1/O:1/R:1|CI:1)
16S rRNA (cytidine1402-2'-O)-methyltransferase (rxn22009): S-Adenosyl-L-methionine + 16S-rRNA-cytidine1402 <=> S-Adenosyl-homocysteine + H+ + 16S-rRNA-2-O-methylcytidine1402. EC 2.1.1.198; MetaCyc RXN-11637; also called RsmI; S-adenosyl-L-methionine:16S rRNA (cytidine1402-2'-O)-methyltransferase; YraL
RsmH (rxn22010): S-Adenosyl-L-methionine + 16S-rRNA-cytidine1402 <=> S-Adenosyl-homocysteine + H+ + 16S-rRNA-N4-methylcytidine1402. EC 2.1.1.199; MetaCyc RXN-11638; also called 16S rRNA (cytosine1402-N4)-methyltransferase; MraW; S-adenosyl-L-methionine:16S rRNA (cytosine1402-N4)-methyltransferase
tRNA (cytidine32/uridine32-2'-O)-methyltransferase (rxn22201): S-Adenosyl-L-methionine + Cytidine-32-tRNAs <=> S-Adenosyl-homocysteine + H+ + 2-O-Methylcytidine-32-tRNAs. EC 2.1.1.200; MetaCyc RXN-11866; also called S-adenosyl-L-methionine:tRNA (cytidine32/uridine32-2'-O)-methyltransferase; TrMet(Xm32); TrmJ; YfhQ
tRNA (cytidine32/uridine32-2'-O)-methyltransferase (rxn22202): S-Adenosyl-L-methionine + Uridine32-in-tRNA <=> S-Adenosyl-homocysteine + H+ + 2-O-Methyluridine32-tRNA. EC 2.1.1.200; MetaCyc RXN-11867; also called S-adenosyl-L-methionine:tRNA (cytidine32/uridine32-2'-O)-methyltransferase; TrMet(Xm32); TrmJ; YfhQ
R04983 (rxn03391): S-Adenosyl-L-methionine + 2-Hexaprenyl-6-methoxy-1,4-benzoquinone <=> S-Adenosyl-homocysteine + H+ + 2-Hexaprenyl-3-methyl-6-methoxy-1,4-benzoquinone. EC 2.1.1.201; KEGG R04983; BiGG 2HPMBQMTm; also called 2-hexaprenyl-6-methoxy-1,4-benzoquinone methyltransferase
UDP-L-rhamnose:flavonol-3-O-D-glucoside L-rhamnosyltransferase (rxn03397): S-Adenosyl-L-methionine + 2-Octaprenyl-6-methoxy-1,4-benzoquinone <=> S-Adenosyl-homocysteine + H+ + 2-Octaprenyl-3-methyl-6-methoxy-1,4-benzoquinone. EC 2.1.1.201; KEGG R04990; MetaCyc RXN-14177; BiGG URFGTT; Rhea 26462, 26463, 26464, 26465; also called 2-octaprenyl-6-methoxy-1,4-benzoquinone methylase; 2-octaprenyl-6-methoxy-benzoquinol methylase; 6-methoxy-2-octaprenyl-1,4-benzoquinone methylase; 6-methoxy-2-octaprenyl-1,4-benzoquinone methyltransferase
2-OCTAPRENYL-METHOXY-BENZOQ-METH-RXN.c (rxn09039): S-Adenosyl-L-methionine + 2-Octaprenyl-6-methoxy-1,4-benzoquinol <=> S-Adenosyl-homocysteine + H+ + 2-Octaprenyl3-methyl-6-methoxy- 1,4-benzoquinol. EC 2.1.1.201; MetaCyc 2-OCTAPRENYL-METHOXY-BENZOQ-METH-RXN; BiGG OMBZLM; Rhea 27774, 27775, 27776, 27777; also called 2-Octaprenyl-6-methoxy-benzoquinol methylase; 2-Octaprenyl-6-methoxy-benzoquinolmethylase
R08774 (rxn15783): S-Adenosyl-L-methionine + 2-Polyprenyl-6-methoxy-1,4-benzoquinone <=> S-Adenosyl-homocysteine + H+ + 2-Polyprenyl-3-methyl-6-methoxy-1,4-benzoquinone. EC 2.1.1.201; KEGG R08774
S-adenosyl-L-methionine:2-methoxy-6-all-trans-polyprenyl-1,4-benzoquinol 5-C-methyltransferase (rxn16585): S-Adenosyl-L-methionine + 2-Methoxy-6-all-trans-polyprenyl-1,4-benzoquinol <=> S-Adenosyl-homocysteine + H+ + 6-Methoxy-3-methyl-2-all-trans-polyprenyl-1,4-benzoquinol. EC 2.1.1.201; KEGG R09737
2-methoxy-6-polyprenyl-1,4-benzoquinol methylase (rxn22107): S-Adenosyl-L-methionine + 2-Methoxy-6-Polyprenyl-14-Benzoquinols <=> S-Adenosyl-homocysteine + H+ + 6Methoxy5Methyl2Polyprenyl14Benzoquinol. EC 2.1.1.201; MetaCyc RXN-11754; also called S-adenosyl-L-methionine:2-methoxy-6-all-trans-polyprenyl-1,4-benzoquinol 5-C-methyltransferase; ubiE (gene name, ambiguous)
RXN3O-54.c (rxn22108): S-Adenosyl-L-methionine + 2-methoxy-6-all trans-hexaprenyl-2-methoxy-1,4-benzoquinol <=> S-Adenosyl-homocysteine + H+ + 2-hexaprenyl-3-methyl-6-methoxy-1,4-benzoquinol. EC 2.1.1.201; MetaCyc RXN3O-54; Rhea 44752, 44753, 44754, 44755
2-heptaprenyl-6-methoxy-1,4-benzoquinone methyltransferase (rxn22109): S-Adenosyl-L-methionine + 2-methoxy-6-all trans-heptaprenyl-2-methoxy-1,4-benzoquinol <=> S-Adenosyl-homocysteine + H+ + 6-methoxy-3-methyl-2-all-trans-heptaprenyl-1,4-benzoquinol. EC 2.1.1.201; MetaCyc RXN-9227; Rhea 44756, 44757, 44758, 44759; also called 2-heptaprenyl-6-methoxy-1,4-benzoquinone methylase
RXN-9235.c (rxn22110): S-Adenosyl-L-methionine + 2-methoxy-6-all trans-decaprenyl-2-methoxy-1,4-benzoquinol <=> S-Adenosyl-homocysteine + H+ + 6-methoxy-3-methyl-2-all-trans-decaprenyl-1,4-benzoquinol. EC 2.1.1.201; MetaCyc RXN-9235; Rhea 44764, 44765, 44766, 44767
RXN-9242.c (rxn22111): S-Adenosyl-L-methionine + 2-methoxy-6-all trans-nonaprenyl-2-methoxy-1,4-benzoquinol <=> S-Adenosyl-homocysteine + H+ + 2-nonaprenyl-3-methyl-6-methoxy-1,4-benzoquinol. EC 2.1.1.201; MetaCyc RXN-9242; Rhea 44760, 44761, 44762, 44763
2-hexaprenyl-6-methoxy-1,4-benzoquinone methyltransferase, mitochondrial (rxn30327): S-Adenosyl-L-methionine + 2-Hexaprenyl-6-methoxy-1,4-benzoquinone <=> S-Adenosyl-homocysteine + H+ + 2-Hexaprenyl-3-methyl-6-methoxy-1,4-benzoquinone. EC 2.1.1.201; KEGG R04983; BiGG 2HPMBQMTm; also called 2-hexaprenyl-6-methoxy-1,4-benzoquinone methyltransferase; obsolete duplicate of rxn03391
S-adenosyl-L-methionine:tRNA (cytosine-C5)-methyltransferase (rxn14141): S-Adenosyl-L-methionine + tRNA cytosine <=> S-Adenosyl-homocysteine + H+ + tRNA containing 5-methylcytosine. EC 2.1.1.202, 2.1.1.203, 2.1.1.204; KEGG R00595; also called S-adenosyl-L-methionine:tRNA cytosine 5-methyltransferase; not balanced as written (MI:C:-10/H:-15/O:-9/P:-1|CI:2)
multisite-specific tRNA:m5C-methyltransferase (rxn22196): S-Adenosyl-L-methionine + Cytosine-40-tRNA-Precursors <=> S-Adenosyl-homocysteine + H+ + 5-Methylcytosine-40-tRNA-Precursors. EC 2.1.1.202; MetaCyc RXN-11857; also called S-adenosyl-L-methionine:tRNA (cytosine-C5)-methyltransferase; TRM4 (gene name, gene corresponding to ORF YBL024w); multisite-specific tRNA:(cytosine-C5)-methyltransferase
multisite-specific tRNA:m5C-methyltransferase (rxn22197): S-Adenosyl-L-methionine + Cytosine-48-tRNAs <=> S-Adenosyl-homocysteine + H+ + 5-Methylcytosine-48-tRNAs. EC 2.1.1.202; MetaCyc RXN-11858; also called S-adenosyl-L-methionine:tRNA (cytosine-C5)-methyltransferase; TRM4 (gene name, gene corresponding to ORF YBL024w); multisite-specific tRNA:(cytosine-C5)-methyltransferase
multisite-specific tRNA:m5C-methyltransferase (rxn22198): S-Adenosyl-L-methionine + Cytosine-49-tRNAs <=> S-Adenosyl-homocysteine + H+ + 5-Methylcytosine-49-tRNAs. EC 2.1.1.202; MetaCyc RXN-11859; also called S-adenosyl-L-methionine:tRNA (cytosine-C5)-methyltransferase; TRM4 (gene name, gene corresponding to ORF YBL024w); multisite-specific tRNA:(cytosine-C5)-methyltransferase
tRNA (cytosine34-C5)-methyltransferase (rxn22194): S-Adenosyl-L-methionine + Cytosine-34-tRNA-Precursors <=> S-Adenosyl-homocysteine + H+ + 5-METHYLCYTOSINE-34-TRNA-PRECURSORS. EC 2.1.1.203; MetaCyc RXN-11854, RXN-11856; also called S-adenosyl-L-methionine:tRNA (cytosine34-C5)-methyltransferase; hTrm4 (gene name); hTrm4 Mtase; hTrm4 methyltransferase
tRNA (cytosine38-C5)-methyltransferase (rxn22195): S-Adenosyl-L-methionine + Cytosine-38-in-tRNAs <=> S-Adenosyl-homocysteine + H+ + 5-Methylcytosine-38-in-tRNAs. EC 2.1.1.204; MetaCyc RXN-11855; also called DNMT2 (gene name); S-adenosyl-L-methionine:tRNA (cytosine38-C5)-methyltransferase; TRDMT1 (gene name); hDNMT2 (gene name)
S-adenosyl-L-methionine:tRNA (cytidine32/guanosine34-2'-O)-methyltransferase (rxn22203): S-Adenosyl-L-methionine + cytidine-32-or-guanosine-34-tRNAs <=> S-Adenosyl-homocysteine + 2-O-MeCyt32-or-2-O-MeGuan-34-tRNAs. EC 2.1.1.205; MetaCyc RXN-11868; also called Trm7p; tRNA (cytidine32/guanosine34-2'-O)-methyltransferase; not balanced as written (CPDFORMERROR)
S-adenosyl-L-methionine:tRNA (cytidine56-2'-O)-methyltransferase (rxn22204): S-Adenosyl-L-methionine + Cytidine-56-tRNAs <=> S-Adenosyl-homocysteine + H+ + 2-O-methylcytidine-56-tRNAs. EC 2.1.1.206; MetaCyc RXN-11869; also called PAB1040 (gene name); aTrm56; tRNA (cytidine56-2'-O)-methyltransferase; tRNA ribose 2'-O-methyltransferase aTrm56
TrmL (rxn22199): S-Adenosyl-L-methionine + Cytidine-34-tRNAs <=> S-Adenosyl-homocysteine + H+ + 2-O-Methylcytidine-34-tRNAs. EC 2.1.1.207; MetaCyc RXN-11860; also called S-adenosyl-L-methionine:tRNA (cytidine34/5-carboxymethylaminomethyluridine34-2'-O)-methyltransferase; methyltransferase yibK; tRNA (cytidine34-2'-O)-methyltransferase; tRNA (cytidine34/5-carboxymethylaminomethyluridine34-2'-O)-methyltransferase
TrmL (rxn22200): S-Adenosyl-L-methionine + 5-carbo-me-ami-me-ur-34-tRNALeu <=> S-Adenosyl-homocysteine + H+ + 5-CarboxyMeAmMe-2-O-MeU34-tRNALeu. EC 2.1.1.207; MetaCyc RXN-11865; also called S-adenosyl-L-methionine:tRNA (cytidine34/5-carboxymethylaminomethyluridine34-2'-O)-methyltransferase; methyltransferase yibK; tRNA (cytidine34-2'-O)-methyltransferase; tRNA (cytidine34/5-carboxymethylaminomethyluridine34-2'-O)-methyltransferase
S-adenosyl-L-methionine:23S rRNA (uridine2479-2'-O)-methyltransferase (rxn22634): S-Adenosyl-L-methionine + Uridine2479-in-23S-rRNA <=> S-Adenosyl-homocysteine + H+ + 2-O-methyluridine2479-in-23S-rRNA. EC 2.1.1.208; MetaCyc RXN-12227; Rhea 43092, 43093, 43094, 43095; also called 23S rRNA (uridine2479-2'-O)-methyltransferase; AviRb
S-adenosyl-L-methionine:23S rRNA (guanine2535-N1)-methyltransferase (rxn22635): S-Adenosyl-L-methionine + Guanine2535-in-23S-rRNA <=> S-Adenosyl-homocysteine + H+ + N1-methylguanine2535-in-23S-rRNA. EC 2.1.1.209; MetaCyc RXN-12228; also called 23S rRNA (guanine2535-N1)-methyltransferase; AviRa
S-adenosyl-L-methionine:demethylspheroidene O-methyltransferase (rxn07358): S-Adenosyl-L-methionine + Rhodopin <=> S-Adenosyl-homocysteine + H+ + 3,4-Dihydroanhydrorhodovibrin. EC 2.1.1.210; KEGG R07527
S-adenosyl-L-methionine:demethylspheroidene O-methyltransferase (rxn07360): S-Adenosyl-L-methionine + 3',4'-Dihydrorhodovibrin <=> S-Adenosyl-homocysteine + H+ + 3,4,3',4'-Tetrahydrospirilloxanthin. EC 2.1.1.210; KEGG R07529
S-adenosyl-L-methionine:demethylspheroidene O-methyltransferase (rxn07366): S-Adenosyl-L-methionine + Demethylspheroidene <=> S-Adenosyl-homocysteine + H+ + Spheroidene. EC 2.1.1.210; KEGG R07535; MetaCyc RXN-10669; Rhea 30903, 30904, 30905, 30906; also called 1-HO-carotenoid methylase; 1-hydroxycarotenoid O-methylase; 1-hydroxycarotenoid methylase; CrtF
tRNASer (uridine44-2'-O)-methyltransferase (rxn22828): S-Adenosyl-L-methionine + Uridine44-in-tRNA-Ser <=> S-Adenosyl-homocysteine + H+ + 2-O-Methyluridine44-tRNASer. EC 2.1.1.211; MetaCyc RXN-12368; also called S-adenosyl-L-methionine:tRNASer (uridine44-2'-O)-methyltransferase; TRM44
S-Adenosyl-L-methionine:isoflavone 4-O'-methyltransferase (rxn02098): S-Adenosyl-L-methionine + Genistein <=> S-Adenosyl-homocysteine + H+ + Biochanin A. EC 2.1.1.212, 2.1.1.46; KEGG R02931; MetaCyc RXN-3645; also called genistein 4'-O-methyltransferase
S-adenosyl-L-methionine:isoflavone 4'-O-methyltransferase (rxn04419): S-Adenosyl-L-methionine + Daidzein <=> S-Adenosyl-homocysteine + H+ + Formononetin. EC 2.1.1.212, 2.1.1.46; KEGG R06564; MetaCyc RXN-3542; also called diadzein 4'-O-methyltransferase
S-adenosyl-L-methionine:isoflavone 4'-O-methyltransferase (rxn14192): S-Adenosyl-L-methionine + 2,7,4'-Trihydroxyisoflavanone <=> S-Adenosyl-homocysteine + H+ + 2,7-Dihydroxy-4'-methoxyisoflavanone. EC 2.1.1.212; KEGG R07722; MetaCyc RXN-3624; Rhea 31371, 31372, 31373, 31374; also called 2,7,4'-trihydroxyisoflavanone 4'-O-methyltransferase; HI4'OMT; HMM1; MtIOMT5
PabTrm-m2 2G10 enzyme (rxn22832): 2 S-Adenosyl-L-methionine + Guanine10-in-tRNA <=> 2 S-Adenosyl-homocysteine + 2 H+ + tRNA-Containing-N2-dimethylguanine-10. EC 2.1.1.213; MetaCyc RXN-12373; also called N(2),N(2)-dimethylguanosine tRNA methyltransferase; PAB1283; PabTrm-G10; S-adenosyl-L-methionine:tRNA (guanine10-N2)-dimethyltransferase
PabTrm-m2 2G10 enzyme (rxn22829): S-Adenosyl-L-methionine + Guanine10-in-tRNA <=> S-Adenosyl-homocysteine + H+ + tRNA-Containing-N2-Methylguanine-10. EC 2.1.1.214; MetaCyc RXN-12369, RXN-12374; also called N(2),N(2)-dimethylguanosine tRNA methyltransferase; PAB1283; PabTrm-G10; S-adenosyl-L-methionine:tRNA (guanine10-N2)-dimethyltransferase
Trm1 (ambiguous) (rxn22836): S-Adenosyl-L-methionine + Guanine26-Guanine27-in-tRNAs <=> S-Adenosyl-homocysteine + H+ + tRNA-Containing-N2-Methylgua-26-Gua27. EC 2.1.1.215; MetaCyc RXN-12378; also called S-adenosyl-L-methionine:tRNA (guanine26-N2/guanine27-N2)-dimethyltransferase; Trm1[tRNA (m2(2)G26) methyltransferase]; tRNA (N2,N2-guanine)-dimethyltransferase; tRNA (guanine26-N2/guanine27-N2)-dimethyltransferase
Trm1 (ambiguous) (rxn22837): S-Adenosyl-L-methionine + tRNA-Containing-N2-Methylgua-26-Gua27 <=> S-Adenosyl-homocysteine + H+ + tRNA-Containing-N2-Dimethylgua-26-Gua27. EC 2.1.1.215; MetaCyc RXN-12379; also called S-adenosyl-L-methionine:tRNA (guanine26-N2/guanine27-N2)-dimethyltransferase; Trm1[tRNA (m2(2)G26) methyltransferase]; tRNA (N2,N2-guanine)-dimethyltransferase; tRNA (guanine26-N2/guanine27-N2)-dimethyltransferase
Trm1 (ambiguous) (rxn22838): S-Adenosyl-L-methionine + tRNA-Containing-N2-Dimethylgua-26-Gua27 <=> S-Adenosyl-homocysteine + H+ + tRNA-Containing-N2-Dimetgua-26-MeGua27. EC 2.1.1.215; MetaCyc RXN-12380; also called S-adenosyl-L-methionine:tRNA (guanine26-N2/guanine27-N2)-dimethyltransferase; Trm1[tRNA (m2(2)G26) methyltransferase]; tRNA (N2,N2-guanine)-dimethyltransferase; tRNA (guanine26-N2/guanine27-N2)-dimethyltransferase
Trm1 (ambiguous) (rxn22839): S-Adenosyl-L-methionine + tRNA-Containing-N2-Dimetgua-26-MeGua27 <=> S-Adenosyl-homocysteine + H+ + tRNA-Containing-N2-DiMeGua-26-DiMeGua27. EC 2.1.1.215; MetaCyc RXN-12381; also called S-adenosyl-L-methionine:tRNA (guanine26-N2/guanine27-N2)-dimethyltransferase; Trm1[tRNA (m2(2)G26) methyltransferase]; tRNA (N2,N2-guanine)-dimethyltransferase; tRNA (guanine26-N2/guanine27-N2)-dimethyltransferase
Trm1 (ambiguous) (rxn22840): 4 S-Adenosyl-L-methionine + Guanine26-Guanine27-in-tRNAs <=> 4 S-Adenosyl-homocysteine + 4 H+ + tRNA-Containing-N2-DiMeGua-26-DiMeGua27. EC 2.1.1.215; MetaCyc RXN-12382; also called S-adenosyl-L-methionine:tRNA (guanine26-N2/guanine27-N2)-dimethyltransferase; Trm1[tRNA (m2(2)G26) methyltransferase]; tRNA (N2,N2-guanine)-dimethyltransferase; tRNA (guanine26-N2/guanine27-N2)-dimethyltransferase
tRNA (m22G26)dimethyltransferase (rxn22833): S-Adenosyl-L-methionine + Guanine26-in-tRNA <=> S-Adenosyl-homocysteine + H+ + tRNA-Containing-N2-Methylguanine-26. EC 2.1.1.216; MetaCyc RXN-12375; also called S-adenosyl-L-methionine:tRNA (guanine26-N2)-dimethyltransferase; TRM1; Trm1p; tRNA (guanine26-N2)-dimethyltransferase
tRNA (m22G26)dimethyltransferase (rxn22834): S-Adenosyl-L-methionine + tRNA-Containing-N2-Methylguanine-26 <=> S-Adenosyl-homocysteine + H+ + tRNA-Containing-N2-dimethylguanine-26. EC 2.1.1.216; MetaCyc RXN-12376; also called S-adenosyl-L-methionine:tRNA (guanine26-N2)-dimethyltransferase; TRM1; Trm1p; tRNA (guanine26-N2)-dimethyltransferase
tRNA (m22G26)dimethyltransferase (rxn22835): 2 S-Adenosyl-L-methionine + Guanine26-in-tRNA <=> 2 S-Adenosyl-homocysteine + 2 H+ + tRNA-Containing-N2-dimethylguanine-26. EC 2.1.1.216; MetaCyc RXN-12377; also called S-adenosyl-L-methionine:tRNA (guanine26-N2)-dimethyltransferase; TRM1; Trm1p; tRNA (guanine26-N2)-dimethyltransferase
TrmK (rxn22933): S-Adenosyl-L-methionine + tRNA-Adenine-22 <=> S-Adenosyl-homocysteine + tRNA-Containing-N1-MethylAdenine-22. EC 2.1.1.217; MetaCyc RXN-12472; also called S-adenosyl-L-methionine:tRNA (adenine22-N1)-methyltransferase; Sp1610 (gene name); YqfN; tRNA (adenine22-N1)-methyltransferase
tRNA m1A9-methyltransferase (rxn22932): S-Adenosyl-L-methionine + tRNA-Adenine-9 <=> S-Adenosyl-homocysteine + tRNA-Containing-N1-MethylAdenine-9. EC 2.1.1.218; MetaCyc RXN-12471; also called S-adenosyl-L-methionine:tRNA (adenine9-N1)-methyltransferase; TK0422p (gene name); Trm10p (ambiguous); tRNA (adenine9-N1)-methyltransferase
AqTrmI (rxn22931): 2 S-Adenosyl-L-methionine + Adenine57-Adenine58-tRNAs <=> 2 S-Adenosyl-homocysteine + N1-MeAdenine57-MeAdenine58-tRNAs. EC 2.1.1.219; MetaCyc RXN-12469; also called MtTrmI; PabTrmI; S-adenosyl-L-methionine:tRNA (adenine57/adenine58-N1)-methyltransferase; TrmI
Gcd10p-Gcd14p (rxn22929): S-Adenosyl-L-methionine + tRNA-Adenine-58 <=> S-Adenosyl-homocysteine + tRNA-Containing-N1-MethylAdenine-58. EC 2.1.1.220; MetaCyc RXN-12466; also called Rv2118cp; S-adenosyl-L-methionine:tRNA (adenine58-N1)-methyltransferase; Trm61p-Trm6p; TrmI
Gcd10p-Gcd14p (rxn22930): S-Adenosyl-L-methionine + tRNA-Adenine-58 <=> S-Adenosyl-homocysteine + tRNA-Containing-N1-MethylAdenine-58. EC 2.1.1.220; MetaCyc RXN-12466; also called Rv2118cp; S-adenosyl-L-methionine:tRNA (adenine58-N1)-methyltransferase; Trm61p-Trm6p; TrmI; obsolete duplicate of rxn22929
S-adenosyl-L-methionine:tRNA (guanine9-N1)-methyltransferase (rxn22922): S-Adenosyl-L-methionine + Guanine9-in-tRNA <=> S-Adenosyl-homocysteine + H+ + tRNA-Containing-N1-Methylguanine-9. EC 2.1.1.221; MetaCyc RXN-12459; also called Trm10p (ambiguous); tRNA (guanine-N(1)-)-methyltransferase; tRNA (guanine9-N1)-methyltransferase; tRNA m1G9 MTase
S-adenosyl-L-methionine:3-(all-trans-octaprenyl)benzene-1,2-diol 2-O-methyltransferase (rxn03395): S-Adenosyl-L-methionine + 2-Octaprenyl-6-hydroxyphenol <=> S-Adenosyl-homocysteine + H+ + 2-Octaprenyl-6-methoxyphenol. EC 2.1.1.222; KEGG R04988; MetaCyc 2-OCTAPRENYL-6-OHPHENOL-METHY-RXN; BiGG OHPHM; Rhea 27770, 27771, 27772, 27773; also called 2-octaprenyl-6-hydroxyphenol methylase; 2-octaprenyl-6-hydroxyphenyl methylase
ubiG methyltransferase (ambiguous) (rxn22480): S-Adenosyl-L-methionine + 3-Polyrenyl-benzene-1-2-diols <=> S-Adenosyl-homocysteine + H+ + 2-Methoxy-6-polyprenyl-phenols. EC 2.1.1.222; MetaCyc RXN-12160; also called 2-octaprenyl-6-hydroxyphenyl methylase; 2-polyprenyl-6-hydroxyphenyl methylase; S-adenosyl-L-methionine:3-(all-trans-polyprenyl)benzene-1,2-diol 2-O-methyltransferase; ubiG (gene name, ambiguous)
RXN-9225.c (rxn22481): S-Adenosyl-L-methionine + 2-heptaprenyl-6-hydroxyphenol <=> S-Adenosyl-homocysteine + H+ + 2-methoxy-6-(all-trans-heptaprenyl)phenol. EC 2.1.1.222; MetaCyc RXN-9225; Rhea 44592, 44593, 44594, 44595
RXN-9233.c (rxn22482): S-Adenosyl-L-methionine + 2-decaprenyl-6-hydroxyphenol <=> S-Adenosyl-homocysteine + H+ + 2-methoxy-6-(all-trans-decaprenyl)phenol. EC 2.1.1.222; MetaCyc RXN-9233; Rhea 44612, 44613, 44614, 44615
RXN-9240.c (rxn22483): S-Adenosyl-L-methionine + 2-nonaprenyl-6-hydroxyphenol <=> S-Adenosyl-homocysteine + H+ + 2-methoxy-6-(all-trans-nonaprenyl)phenol. EC 2.1.1.222; MetaCyc RXN-9240; Rhea 44608, 44609, 44610, 44611
tRNA1Val (adenine37-N6)-methyltransferase (rxn22940): S-Adenosyl-L-methionine + Val-tRNA1-Adenine37 <=> S-Adenosyl-homocysteine + H+ + Val-tRNA1-N6-MeAdenine37. EC 2.1.1.223; MetaCyc RXN-12480; also called S-adenosyl-L-methionine:tRNA1Val (adenine37-N6)-methyltransferase; YfiC
23S rRNA (adenine2503-C8)-methyltransferase (rxn22928): 2 S-Adenosyl-L-methionine + 23S-rRNA-adenine-2503 <=> S-Adenosyl-homocysteine + L-Methionine + 5'-Deoxyadenosine + 23S-rRNA-8-methyladenine2503. EC 2.1.1.224; MetaCyc RXN-12465; also called Cfr (gene name); S-adenosyl-L-methionine:23S rRNA (adenine2503-C8)-methyltransferase; not balanced as written (CI:-2)
unnamed reaction (rxn46475): 2 S-Adenosyl-L-methionine + 23S-rRNA-adenine-2503 + 2 Reduced-2Fe-2S-Ferredoxins <=> S-Adenosyl-homocysteine + L-Methionine + 5'-Deoxyadenosine + 23S-rRNA-8-methyladenine2503 + 2 Oxidized-2Fe-2S-Ferredoxins. EC 2.1.1.224; MetaCyc RXN-12465
TRM13 (rxn22937): S-Adenosyl-L-methionine + Pro-tRNA-Cytidine4 <=> S-Adenosyl-homocysteine + H+ + Pro-tRNA-2-O-MeCytidine4. EC 2.1.1.225; MetaCyc RXN-12477; also called S-adenosyl-L-methionine:tRNAPro/His/Gly(GCC) (cytidine/adenosine4-2'-O)-methyltransferase; Trm13p; tRNA:Xm4 modification enzyme; tRNA:m4X modification enzyme
TRM13 (rxn22938): S-Adenosyl-L-methionine + Cytidine4-tRNAGly-GCC <=> S-Adenosyl-homocysteine + H+ + 2-O-MeCytidine4-tRNAGLY-GCC. EC 2.1.1.225; MetaCyc RXN-12478; also called S-adenosyl-L-methionine:tRNAPro/His/Gly(GCC) (cytidine/adenosine4-2'-O)-methyltransferase; Trm13p; tRNA:Xm4 modification enzyme; tRNA:m4X modification enzyme
TRM13 (rxn22939): S-Adenosyl-L-methionine + His-tRNA-Adenosine4 <=> S-Adenosyl-homocysteine + H+ + His-tRNA-2-O-MeAdenosine4. EC 2.1.1.225; MetaCyc RXN-12479; also called S-adenosyl-L-methionine:tRNAPro/His/Gly(GCC) (cytidine/adenosine4-2'-O)-methyltransferase; Trm13p; tRNA:Xm4 modification enzyme; tRNA:m4X modification enzyme
TlyA (ambiguous) (rxn22926): S-Adenosyl-L-methionine + 23S-rRNA-cytidine-1920 <=> S-Adenosyl-homocysteine + H+ + 23S-rRNA-2-O-methylcytidine1920. EC 2.1.1.226; MetaCyc RXN-12463; also called 23S rRNA (cytidine1920-2'-O)-methyltransferase; S-adenosyl-L-methionine:23S rRNA (cytidine1920-2'-O)-methyltransferase
TlyA (ambiguous) (rxn22925): S-Adenosyl-L-methionine + 16S-rRNA-cytidine1409 <=> S-Adenosyl-homocysteine + H+ + 16S-rRNA-2-O-methylcytidine1409. EC 2.1.1.227; MetaCyc RXN-12462; also called 16S rRNA (cytidine1409-2'-O)-methyltransferase; S-adenosyl-L-methionine:16S rRNA (cytidine1409-2'-O)-methyltransferase
TRMT5 (rxn22921): S-Adenosyl-L-methionine + Guanine37-in-tRNA <=> S-Adenosyl-homocysteine + H+ + tRNA-Containing-N1-Methylguanine-37. EC 2.1.1.228; MetaCyc RXN-12458; also called MJ0883 (gene name); S-adenosyl-L-methionine:tRNA (guanine37-N1)-methyltransferase; Trm5p; TrmD
unnamed reaction (rxn45746): S-Adenosyl-L-methionine + 16S-rRNA-guanine-1207 <=> S-Adenosyl-homocysteine + H+ + tRNA containing N1-methylguanine. EC 2.1.1.228; MetaCyc RXN-14517
Trm9 (rxn22924): S-Adenosyl-L-methionine + carbo-me-ur-34-tRNA <=> S-Adenosyl-homocysteine + 5-2-me-oxy-2-oxo-et-ur-34-tRNA. EC 2.1.1.229; MetaCyc RXN-12461; also called ABH8; ALKBH8; S-adenosyl-L-methionine:tRNA (carboxymethyluridine34-5-O)-methyltransferase; tRNA (carboxymethyluridine34-5-O)-methyltransferase
23S rRNA (adenosine1067-2'-O)-methyltransferase (rxn22927): S-Adenosyl-L-methionine + 23S-rRNA-adenosine-1067 <=> S-Adenosyl-homocysteine + H+ + 23S-rRNA-2-O-methyladenosine1067. EC 2.1.1.230; MetaCyc RXN-12464; also called 23S rRNA A1067 2'-methyltransferase; S-adenosyl-L-methionine:23S rRNA (adenosine1067-2'-O)-methyltransferase; nosiheptide-resistance methyltransferase; thiostrepton-resistance methylase
S-adenosyl-L-methionine:flavonoid 4'-O-methyltransferase (rxn16634): S-Adenosyl-L-methionine + 4'-Hydroxyflavanone <=> S-Adenosyl-homocysteine + H+ + 4'-Methoxyflavanone. EC 2.1.1.231; KEGG R09792
S-adenosyl-L-methionine:flavonoid 4'-O-methyltransferase (rxn23128): S-Adenosyl-L-methionine + 4-Hydroxyflavanones <=> S-Adenosyl-homocysteine + H+ + 4-Methoxyflavanones. EC 2.1.1.231; MetaCyc RXN-12719; also called 4'-hydroxyisoflavone methyltransferase; SOMT-2; flavonoid 4'-O-methyltransferase
apigenin 4'-O-methyltransferase (rxn24435): S-Adenosyl-L-methionine + Naringenin <=> S-Adenosyl-homocysteine + H+ + Isosakuranetin. EC 2.1.1.231; MetaCyc RXN-7777; also called S-adenosyl-L-methionine:5,7,4'-trihydroxyflavone 4'-O-methyltransferase; flavonoid O-methyltransferase; flavonoid methyltransferase